Three major characteristics by which Notch promotes tumor survival: CSC character, resistance to chemotherapy and EMT
The Notch signaling pathway as a mediator of tumor survival. Kathleen M. Capaccione, et al. Carcinogenesis. 2013 Jul;34(7):1420-1430. PMC3697894, Fig. 2

Three major characteristics by which Notch promotes tumor survival: CSC character, resistance to chemotherapy and EMT. See text for detailed discussion.

Candidate Homo sapiens genes, from OCR of the figure and alias matching: NOTCH2, NOTCH1, NOTCH3, NOTCH4
